1,5-rhamnosyltransferase
KEGG ortholog K12986
Symbol: waaS, rfaS
EC: 2.4.1.-

## Pathways
- Lipopolysaccharide biosynthesis (map00540)

## Functional classification
- KEGG Orthology (KO) > Brite Hierarchies > Protein families: metabolism > Lipopolysaccharide biosynthesis proteins
- Lipopolysaccharide biosynthesis proteins > Core region

## Genes in model organisms
- Escherichia coli K-12 MG1655: waaS

## Cross-references
- CAZy: GT8

## References
- Pradel E et al. Structures of the rfaB, rfaI, rfaJ, and rfaS genes of Escherichia coli K-12 and their roles in assembly of the lipopolysaccharide core. J Bacteriol 174:4736-45 (1992) PMID:1624461
- Klena JD and Schnaitman CA. Genes for TDP-rhamnose synthesis affect the pattern of lipopolysaccharide heterogeneity in Escherichia coli K-12. J Bacteriol 176:4003-10 (1994) PMID:7517388
